Reaction: Na(+) [side 1] + 4-methyl-2-oxopentanoate [side 2] = Na(+) [side 2] + 4-methyl-2-oxopentanoate [side 1]
Mass and charge balanced. Transport between compartments.
Compounds:
- Na(+) (MNXM27; chebi:29101), Na, charge 1, SMILES [Na+]
- 4-methyl-2-oxopentanoate (MNXM404; chebi:17865), C6H9O3, charge -1, SMILES CC(C)CC(=O)C(=O)[O-]

The same reaction in each source database:
- SABIO-RK: Na+ [outside] + 4-Methyl-2-oxopentanoate [inside] <=> Na+ [inside] + 4-Methyl-2-oxopentanoate [outside]

Names: 15222

Source identifiers: SABIO-RK 15222#2
MetaNetX MNXR172993
